One subsystem of Curated model of A. baumannii AYE (BioModels MODEL2406250007), a genome-scale metabolic model of Acinetobacter baumannii AYE: 1 reaction and 24 genes.

1. DECACID
   ATP + 5 CoA + Decanoic acid + 4 FAD + 4 NAD+ -> 5 Acetyl-CoA + AMP + 4 FADH2 + 4 NADH + Diphosphate  (cytosol)
   Genes: ((ABAYE_RS13165 or ABAYE_RS18250) and ABAYE_RS06170 and (ABAYE_RS02695 or ABAYE_RS06455 or ABAYE_RS13170) and (ABAYE_RS07455 or ABAYE_RS12385 or ABAYE_RS17245) and (ABAYE_RS02955 or ABAYE_RS05085 or ABAYE_RS10550 or ABAYE_RS11580 or ABAYE_RS11650 or ABAYE_RS11685 or ABAYE_RS11945 or ABAYE_RS11950 or ABAYE_RS13155 or ABAYE_RS14225 or ABAYE_RS15890 or ABAYE_RS17245 or ABAYE_RS18685 or ABAYE_RS18690) and ABAYE_RS15425 and ABAYE_RS17250) or (ABAYE_RS15425 and (ABAYE_RS12385 or ABAYE_RS07455 or ABAYE_RS17245) and ABAYE_RS06170 and (ABAYE_RS13165 or ABAYE_RS18250) and (ABAYE_RS06455 or ABAYE_RS02695 or ABAYE_RS13170) and (ABAYE_RS18685 or ABAYE_RS15890 or ABAYE_RS13155 or ABAYE_RS11945 or ABAYE_RS11650 or ABAYE_RS10550 or ABAYE_RS02955 or ABAYE_RS05085 or ABAYE_RS11580 or ABAYE_RS11685 or ABAYE_RS11950 or ABAYE_RS14225 or ABAYE_RS17245 or ABAYE_RS18690) and ABAYE_RS17250)

Subsystem: Fatty acid metabolism           (decanoic acid; c10:0)